MRPL31 (SGD:S000001621)
Organism: Saccharomyces cerevisiae S288C
Type: Gene Ontology causal activity model

Annotated activities:
- MRPL31 acts in mitochondrial translation [curator inference: PMID 12392552]
- MRPL31 has structural constituent of ribosome [direct assay: PMID 12392552]
Other statements:
- MRPL31 (located in mitochondrion) [high throughput direct assay: PMID 24769239]
- MRPL31 (part of mitochondrial large ribosomal subunit) [direct assay: PMID 12392552]